MNXR158720: Acyl Coenzyme A:Cholesterol O-Acyltransferase

Reaction: Cholesterol-Ester-Tridec (MNXM1092266) + CoA (MNXM727276) = tridecanoyl-CoA(4-) (MNXM1106158) + cholesterol (MNXM726122)
Not balanced or not checked.
Compounds:
- Cholesterol-Ester-Tridec (MNXM1092266; biggM:M01510)
- CoA (MNXM727276; chebi:57287), C21H32N7O16P3S, charge -4, SMILES CC(C)(COP(=O)([O-])OP(=O)([O-])OC[C@H]1O[C@@H](N2C=NC3=C2N=CN=C3N)[C@H](O)[C@@H]1OP(=O)([O-])[O-])[C@@H](O)C(=O)NCCC(=O)NCCS
- tridecanoyl-CoA(4-) (MNXM1106158; chebi:84061), C34H56N7O17P3S, charge -4, SMILES CCCCCCCCCCCCC(=O)SCCNC(=O)CCNC(=O)[C@H](O)C(C)(C)COP(=O)([O-])OP(=O)([O-])OC[C@H]1O[C@@H](N2C=NC3=C2N=CN=C3N)[C@H](O)[C@@H]1OP(=O)([O-])[O-]
- cholesterol (MNXM726122; chebi:16113), C27H46O, charge 0, SMILES CC(C)CCC[C@@H](C)[C@H]1CC[C@H]2[C@@H]3CC=C4C[C@@H](O)CC[C@]4(C)[C@H]3CC[C@]12C

The same reaction in each source database:
- BiGG HMR_3626 (Acyl Coenzyme A:Cholesterol O-Acyltransferase): Coenzyme A + Cholesterol-Ester-Tridec = Chsterol c + Tridecanoyl Coenzyme A
